EC 1.5.1.3: dihydrofolate reductase (BRENDA) (part 23 of 34)
Reaction: 5,6,7,8-tetrahydrofolate + NADP+ = 7,8-dihydrofolate + NADPH + H+

Specific activity (continued):
- 15.5 µmol/min/mg (pH 7.0, 37°C); Mycobacterium tuberculosis [White 2004]
- 15.8 µmol/min/mg; Tetradesmus obliquus [Bachmann 1987]
- 156.3 µmol/min/mg; Glycine max [Reddy 1976]
- 16.1 µmol/min/mg; Homo sapiens [Delcamp 1983]
- 17 µmol/min/mg (recombinant wild-type enzyme); Plasmodium falciparum [Sirawaraporn 1997]
- 17.5 µmol/min/mg (purified enzyme); Homo sapiens [Jarabak 1971]
- 17.8 µmol/min/mg; Lacticaseibacillus casei [Pastore 1974]
- 172 µmol/min/mg (triple mutant L16M/L20M/L42M from plasmid); Escherichia coli [Shaw 1999]
- 173 µmol/min/mg (recombinant enzyme); Thermotoga maritima [Wilquet 1998]
- 18.5 µmol/min/mg (substrate 7,8-dihydrofolate, pH 6.8, 23°C); Methylorubrum extorquens [Burton 2018]
- 19.1 µmol/min/mg; Escherichia coli [Baccanari 1975]
- 2 µmol/min/mg (recombinant mutant S108A); Plasmodium falciparum [Sirawaraporn 1997]
- 20.8 µmol/min/mg (purified enzyme); Heliothis virescens [Walker 2000]
- 200 µmol/min/mg (purified enzyme); Lactobacillus leichmannii [Rao 2000]
- 22.3 µmol/min/mg; Bos taurus [Kaufman 1974]
- 23 µmol/min/mg; Mus musculus [Huennekens 1976]
- 250 µmol/min/mg (purified enzyme); Candida albicans [Baccanari 1989]
- 26 µmol/min/mg; Bos taurus [Kaufman 1976]
- 26 µmol/min/mg (bovine liver, 28°C); Bos taurus [Freisheim 1984]
- 27 µmol/min/mg (methotrexate resistant cells, sarcoma 180 (AT/3000), 37°C); Mammalia [Freisheim 1984]
- 28 µmol/min/mg (pH 7.3); Rattus norvegicus [Johnson 1982]
- 285 µmol/min/mg; Enterococcus faecium [Nixon 1968]
- 29.69 µmol/min/mg; Bos taurus [Baumann 1975]
- 3.13 µmol/min/mg (substrate 7,8-dihydrofolate, pH 6.8, 23°C); Methylorubrum extorquens [Burton 2018]
- 300 µmol/min/mg (25°C); Enterococcus faecium [Freisheim 1984]
- 300 µmol/min/mg (amethopterin-resistant cells, purified enzyme); Enterococcus faecium [D'Souza 1972]
- 300 µmol/min/mg (isoenzyme I); Enterococcus faecium [Freisheim 1984]
- 300 µmol/min/mg (methotrexate resistant cells); Enterococcus faecium [Freisheim 1984]
- 321 µmol/min/mg (purified recombinant enzyme); Pneumocystis carinii [Delves 1993]
- 35.8 µmol/min/mg; Sus scrofa [Smith 1979b]
- 36 µmol/min/mg (liver, 30°C); Sus scrofa [Freisheim 1984]
- 36 µmol/min/mg (methotrexate resistant, 23°C); Escherichia coli [Freisheim 1984, Poe 1972]
- 4 µmol/min/mg (recombinant mutant S108G); Plasmodium falciparum [Sirawaraporn 1997]
- 4.7 µmol/min/mg (purified, recombinant enzyme); Cricetulus griseus [Fan 1997]
- 40 µmol/min/mg (purified telluromethionine-containing enzyme); Escherichia coli [Boles 1995]
- 42 µmol/min/mg (recombinant enzyme, partially purified, after refolding); Pneumocystis carinii [Delves 1993]
- 44 µmol/min/mg (purified selenomethionine-containing enzyme); Escherichia coli [Boles 1995]
- 45 µmol/min/mg; Escherichia coli [Freisheim 1984]
- 45 µmol/min/mg (methotrexate resistant cells, isoenzyme II, 37°C); Enterococcus faecium [Freisheim 1984]
- 45 µmol/min/mg (purified wild-type enzyme); Escherichia coli [Boles 1995]
- 45.9 µmol/min/mg (wild-type enzyme from plasmid); Escherichia coli [Shaw 1999]
- 46 µmol/min/mg (purified enzyme); Mus musculus [Chello 1972]
- 5 µmol/min/mg (recombinant mutant S108Q); Plasmodium falciparum [Sirawaraporn 1997]
- 5.3 µmol/min/mg (purified enzyme); Drosophila melanogaster [Rancourt 1990]
- 5.59 µmol/min/mg (strain PC 174); Burkholderia cepacia [Burns 1989]
- 50 µmol/min/mg; Mus musculus [Gupta 1977b]
- 55 µmol/min/mg (trimethoprim resistant, 30°C); Escherichia coli [Freisheim 1984]
- 56.5 µmol/min/mg (purified enzyme); Glycine max [Ratnam 1987]
- 6 µmol/min/mg (pH 7.0, 25°C); Homo sapiens [Kao 2008]
- 6.4 µmol/min/mg (bifunctional enzyme DHFR-thymidylate synthase, substrate 7,8-dihydrofolate); Leishmania major [Nare 1997]
- 6.8 µmol/min/mg; Crithidia fasciculata [Iwai 1981]
- 60 µmol/min/mg (human KB cells, 37°C); Homo sapiens [Freisheim 1984]
- 7.4 µmol/min/mg (isozyme II); Escherichia coli [Baccanari 1977]
- 8 µmol/min/mg (recombinant mutant S108T); Plasmodium falciparum [Sirawaraporn 1997]
- 8 µmol/min/mg (wild-type enzyme); Leishmania major [Arrebola 1994]
- 8.5 µmol/min/mg; Gallus gallus [Kaufman 1974]
- 85 µmol/min/mg (isozyme I); Escherichia coli [Baccanari 1977]
- 9 µmol/min/mg (recombinant mutant S108N); Plasmodium falciparum [Sirawaraporn 1997]
- 90.2 µmol/min/mg (double mutant L16M/L20M from plasmid); Escherichia coli [Shaw 1999]
- 92.7 µmol/min/mg (mutant L20M from plasmid); Escherichia coli [Shaw 1999]

Function:
- DHFR domain structure analysis, the domain consists of 252 residues from the N-terminus to the start of the junctional region, overview; Toxoplasma gondii [Sharma 2013]
- analysis of the orientation of residues Y100, D27, M20, and the ligands in the active site of ecDHFR, PDB ID 1rx2; Escherichia coli [Liu 2014]
- enzyme structure modelling; Trypanosoma cruzi [Labine 2020]
- homology model of enzyme pjDHFR in ternary complex with NADPH and inhibitor 2,4-diamino-6-[(2',5'-dichloro anilino)methyl]pyrido[2,3-d]pyrimidine; Pneumocystis jirovecii [Cody 2013]
- in vitro, one human thymidylate synthase dimer binds to up to six human dihydrofolate reductase monomers, protein-protein docking process, overview. Existence of bound-state conformations of the human DHFR and TS proteins where a continuous positive surface potential region, connecting the TS and DHFR active sites, is formed; Homo sapiens [Wang 2016]
- isozyme TcPTR1 has no crystal structure, so for this study a structure is calculated using homology modeling with TcPTR2 as a template; Trypanosoma cruzi [Kimuda 2019]
- pterin and folate substrates, along with inhibitors, interact with PTR1 complexes quite similarly, often via binding in a Pi-sandwich between the NADPH nicotinamide ring and residue Phe97. The NADPH cofactor is known to be essential in creating both the substrate binding site as well as the catalytic center. Arg14, Ser95, Phe97, Asp161, and Tyr174 are important residues that interact with the folate and pterin substrates; Trypanosoma brucei brucei [Kimuda 2019]
- role for water in stabilizing the DHFR substrate pocket and of Cys52, overview; Enterococcus faecalis [Bourne 2014]
- the DHFR enzyme structure exhibits the canonical DHFR fold; Schistosoma mansoni [Serrao 2017]
- the predicted specificity determining positions in BmDHFR for ligand binding are Val5, Gly12, Met27, Asn44, Ala45, Lys51, Phe60, Val84, Phe89 Leu95, Leu96, Gly133, Ala137, Val139, Phe140, Phe141 and Glu169; Brugia malayi [Perez-Abraham 2016]
- evolution (PTR1 is a NADPH-dependent enzyme belonging to the short-chain dehydrogenase/reductase (SDR) family); Trypanosoma brucei brucei [Tassone 2021]
- evolution (PTR1 is a short-chain dehydrogenase reductase family member. The trypanosomatid PTR1s are structurally very similar, sequence comparisons); Trypanosoma brucei brucei [Kimuda 2019]
- evolution (PTR2 is a short-chain dehydrogenase reductase family member. In Trypanosoma cruzi, TcPTR1 and TcPTR2 are isoforms that show very high sequence homology but also display varied enzymatic activity. TcPTR1 in comparison to TcPTR2 shows higher activity with biopterin and folate than with H2F or H2B); Trypanosoma cruzi [Kimuda 2019]
- evolution (Tyr103 of Moritella yayanosii DHFR may be an adaptation for high pressure since Cys103 in helix F of Moritella profunda DHFR forms an intra-helix hydrogen bond with Ile99 while Tyr103 in helix F of MyDHFR forms a hydrogen bond with Leu78 in helix E. Tyr 103 may be an adaptation for preventing distortion of the adenosine binding domain at higher pressures that may only be advantageous for cold-adapted DHFRs); Moritella yayanosii [Penhallurick 2021]
- evolution (alignment analysis shows several substitutions between Schistosoma mansoni and human DHFR at both the folate- and NADP+-binding sites. The folate-binding site exhibits two differences at three residues (human DHFR numbering): E30D and N64F. The NADP+-binding site exhibits six substitutions at 11 residues: D21G,K54R, K55V, R76S, E77T and S118Y); Schistosoma mansoni [Serrao 2017]
- evolution (dihydrofolate reductase (DHFR) and thymidylate synthase (TS) have undergone a fusion event generating a single polypeptide but conserving the two functions in trypanosomatids); Trypanosoma cruzi, Leishmania braziliensis, Leishmania panamensis [Osorio 2013]
- evolution (identification of a second functional dihydrofolate reductase enzyme in humans, DHFRL1. RNA-mediated DHFR duplication events occur across the mammal tree. Dihydrofolate reductase activity is also a feature of the mitochondria in both rat and mouse but this is not due to a second enzyme. Humans have evolved the need for two separate enzymes, while laboratory rats and mice have just one. RNA-mediated DHFR duplicates in brown rat and mouse are likely to be processed pseudogenes); Homo sapiens, Mus musculus, Rattus norvegicus [Hughes 2015]
- evolution (replacement of Asp27 in Escherichia coli DHFR by Glu27 in Moritella DHFR may be an adaptation for cold that fortuitously also enhances activity under pressure. The extra carbon of a glutamate increases flexibility of the Thr113-Res27 hydrogen bond while pressure increases the hydrogen bond strength and correlation of sheet F with helix B); Escherichia coli [Penhallurick 2021]
- evolution (the enzyme belong to the short-chain dehydrogenase/reductase (SDR) family of enzymes. Despite the overall low sequence identity among members of the SDR family (about 15-30%), a central catalytic YX3K motif is highly conserved, as is an N-terminal glycine motif (TGX3GXG), involved in cofactor binding and recognition. The pteridine reductases in the SDR family have an arginine in place of the glycine at position 6 in this motif (TGX3RXG)); Trypanosoma cruzi [Labine 2020]
- malfunction (enzyme knockdown results in the abnormal developments of zebrafish embryos in the early stages. Obvious malformations in heart and outflow tract are also observed in knockdown embryos. Enzyme knockdown causes reduced cell proliferation and increased apoptosis); Danio rerio [Sun 2011]
- malfunction (growth deficiency phenotypes (in un-supplemented M9 minimal medium containing thymidine) are direct consequences of the gene deletions); Escherichia coli [Sah 2018]
- malfunction (inhibition of DHFR leads to the depletion of tetrahydrofolate and eventual cell death); Staphylococcus aureus [Heaslet 2009]
- malfunction (inhibition of the enzyme activity leads to arrest of DNA synthesis and hence cell death); Mycobacterium tuberculosis [Kumar 2010]
- malfunction (inhibitor trimethoprim shows loss potency and NADPH synergy on binding S1 mutant DHFR. Mutation of residues Y98F/A43G in S1 mutant restores trimethoprim sensitivity and NADPH synergy); Staphylococcus aureus [Heaslet 2009]
- metabolism (DHFR is a critical enzyme in the maintenance of reduced folate pools used in the biosynthetic pathways of purines, thymidylate, methionine, glycine, pantothenic acid, and N-formyl-methionyl tRNA); Staphylococcus aureus [Heaslet 2009]
- metabolism (dihydrofolate reductase (DHFR) is involved in the thymidylate and is essential for nucleotide metabolism); Schistosoma mansoni [Serrao 2017]
- metabolism (enzyme DHFR is a pivotal enzyme in the thymidine and purine synthesis pathway); Escherichia coli [Srinivasan 2015a]
- metabolism (enzyme displays a kinetic isotope effect KIE (kHLE/kHHE) close to unity above 0°C. The enzyme KIE is increased to 1.720 at -20°C, The coupling of protein motions to the chemical step may be minimized under optimal conditions but enhanced at non-physiological temperatures); Homo sapiens [Adesina 2021]
- metabolism (key enzymes involved in trypanosome folate metabolism are dihydrofolate reductase (DHFR) and pteridine reductase (PTR1)); Trypanosoma cruzi, Trypanosoma brucei brucei [Kimuda 2019]
- metabolism (pteridine reductase 1 (PTR1) is required for tetrahydrobiopterin (H4BPt) synthesis); Trypanosoma cruzi [Labine 2020]
- metabolism (study of protein dynamics, using a pump-probe method that employs pulsed-laser photothermal heating of a gold nanoparticle (AuNP) to directly excite a local region of the protein structure and transient absorbance to probe the effect on enzyme activity. Activity is accelerated by pulsed-laser excitation when the AuNP is attached close to a network of coupled motions in DHFR. No rate acceleration is observed when the AuNP is attached away from the network with pulsed excitation, or for any attachment site with continuous wave excitation); Escherichia coli [Kozlowski 2021]
- metabolism (the enzyme is involved in the folate recycling pathway); Escherichia coli [Sah 2018]
- metabolism (the rate of hydride transfer is the rate-determining step at the basic pH region, and is independent of salt concentration. The amplitude of the DHF-binding reaction increases and the tetrahydrofolate releasing rate decreases with increasing NaCl concentration); Haloarcula japonica [Miyashita 2017]
- metabolism (traditional antifolates, such as methotrexate (MTX) inhibiting DHFR, are poorly effective towards trypanosome parasites because of the metabolic bypass provided by PTR1 also catalyzing folate reduction in addition to the conversion of biopterin to 7,8-dihydrobiopterin (DHB) and subsequently to 5,6,7,8-tetrahydrobiopterin (THB)); Trypanosoma brucei brucei [Tassone 2021]
- physiological function (DHFR is essential for growth in vitro. Nutritional supplements of most forms of folate are not sufficient to restore growth when DHFR expression is suppressed or when its activity is directly inhibited by methotrexate. A strain with doxycycline-repressible expression of DHFR is rendered avirulent in a mouse model of disseminated candidiasis upon doxycycline treatment); Candida albicans [DeJarnette 2020]
- physiological function (DHFR is essential for the survival and pathogenesis of anthrax. DHFR is required for de novo DNA synthesis and amino acid synthesis); Bacillus anthracis [Bennett 2009]
- physiological function (DHFR is the enzyme responsible for the NADPH-dependent reduction of 5,6-dihydrofolate to 5,6,7,8-tetrahydrofolate, an essential cofactor in the synthesis of purines, thymidylate, methionine, and other key metabolites. DHFR is a critical enzyme in the maintenance of reduced folate pools used in the biosynthetic pathways of purines, thymidylate, methionine, glycine, pantothenic acid, and N-formyl-methionyl tRNA); Staphylococcus aureus [Heaslet 2009]
- physiological function (DHFR-TS is essential for cell survival of Trypanosoma brucei); Trypanosoma brucei [Gibson 2016]
- physiological function (PTR1 produces tetrahydrobiopterin (H4BPt) from dihydrobiopterin (H2BPt) or from fully oxidized biopterin (BPt) scavenged from host cells); Trypanosoma cruzi [Labine 2020]
- physiological function (dihydrofolate reductase (DHFR) is an enzyme from the folate one-carbon metabolism pathway that plays a role in drug resistance and in reducing the synthetic supplement folic acid and 7,8-dihydrofolate to the active form, tetrahydrofolate); Homo sapiens, Mus musculus, Rattus norvegicus [Hughes 2015]
- physiological function (dihydrofolate reductase is an enzyme with a pivotal role in the synthesis of intracellular tetrahydrofolic acid, which is essential in the synthesis of purines, some amino acids, and thymidine. DHFR is the sole source of tetrahydrofolic acid); Staphylococcus aureus, Streptococcus pneumoniae, Streptococcus mitis [Bowker 2009]
- physiological function (dihydrofolate reductase is an essential enzyme in the tetrahydrofolate pathway which catalyzes the NADPH-dependent reduction of 7,8-dihydrofolate (H2F) to the 5,6,7,8-tetrahydrofolate needed to maintain intracellular pools of tetrahydrofolate and its derivatives. These are essential cofactors in the biosynthesis of purines, pyrimidines and several amino acids); Trypanosoma cruzi, Leishmania braziliensis, Leishmania panamensis [Osorio 2013]
- physiological function (dihydrofolate reductase is required for the development of heart and outflow tract in zebrafish. Enzyme overexpression promotes cell proliferation and inhibited apoptosis); Danio rerio [Sun 2011]
- physiological function (enzyme is able to complement a Saccharomyces cerevisiae DHFR mutant strain); Lausannevirus [Mueller 2017]
- physiological function (in addition to folate reduction, PTR1 (EC 1.5.1.33) also catalyzes the conversion of biopterin to 7,8-dihydrobiopterin (DHB) and subsequently to 5,6,7,8-tetrahydrobiopterin (THB). Under dihydrofolate reductase (DHFR) inhibition, PTR1 is upregulated providing reduced folates necessary for parasite survival); Trypanosoma brucei brucei [Tassone 2021]
- physiological function (pteridine reductase 1 (PTR1) has the ability to catalyze the NADPH-dependent two-stage reduction of biopterins to their 7,8-dihydro and 5,6,7,8-tetrahydro forms as well as folates to their H2F and H4F forms. PTR1 is a trypanosomatid multifunctional enzyme that provides a mechanism for escape of dihydrofolate reductase (DHFR, EC 1.5.1.3) inhibition. This is because PTR1 can reduce pterins and folates. Trypanosomes require folates and pterins for survival and are unable to synthesize them de novo); Trypanosoma brucei brucei [Kimuda 2019]
- physiological function (pteridine reductase 1 (PTR1, EC 1.5.1.33) has the ability to catalyze the NADPH-dependent two-stage reduction of biopterins to their 7,8-dihydro and 5,6,7,8-tetrahydro forms as well as folates to their H2F and H4F forms. PTR1 is a trypanosomatid multifunctional enzyme that provides a mechanism for escape of dihydrofolate reductase (DHFR) inhibition. This is because PTR1 can reduce pterins and folates. Trypanosomes require folates and pterins for survival and are unable to synthesize them de novo. In Trypanosoma cruzi, TcPTR1 and TcPTR2 are isoforms that show very high sequence homology but also display varied enzymatic activity. TcPTR1 in comparison to TcPTR2 shows higher activity with biopterin and folate than with dihydrofolate or dihydrobiopterin); Trypanosoma cruzi [Kimuda 2019]
- physiological function (several parasitic protozoa, including Toxoplasma gondii, contain a unique bifunctional thymidylate synthase-dihydrofolate reductase (TS-DHFR) having the catalytic activities contained on a single polypeptide chain in contrast to the human enzyme. Three-dimensional structures of Toxoplasma gondii enzyme TS-DHFR and of a loop truncated TS-DHFR enzyme, removing several flexible surface loops in the DHFR domain, shows that the TS-DHFR homodimer includes a junctional region containing a linked crossover helix between the DHFR domains of the two adjacent monomers, a long linker connecting the TS and DHFR domains, and a DHFR domain that is positively charged. The crystal structure suggests that the positively charged DHFR domain governs this electrostatically mediated movement of dihydrofolate, preventing release from the enzyme. Importance of this region not only in DHFR catalysis but also in modulating the distal TS activity suggests a role for TS-DHFR interdomain interactions); Toxoplasma gondii [Sharma 2013]
- physiological function (tetrahydrofolate is a precursor of cofactors necessary for the synthesis of thymidylate, purine nucleotides,methionine, serine, and glycine required for DNA, RNA, and protein synthesis); Mycobacterium tuberculosis [Kumar 2010]
- physiological function (the bifunctional dihydrofolate reductase-thymidylate synthase, DHFR-TS, enzyme includes dthe ihydrofolate reductase, EC 1.5.1.3, and the thymidylate synthase, EC 2.1.1.45. Under dihydrofolate reductase (DHFR) inhibition, the PTR1 (EC 1.5.1.33) gene is upregulated, providing reduced folates necessary for parasite survival); Trypanosoma brucei brucei [Tassone 2021]
- physiological function (the human thymidylate synthase and dihydrofolate reductase catalyse two consecutive reactions in the folate metabolism pathway and are very likely to bind in the same multi-enzyme complex in vivo, substrate channeling occurs between the human thymidylate synthase and dihydrofolate reductase, analysis by protein-protein docking, electrostatics calculations, and Brownian dynamics, overview. The non-covalently non-covalently bound human thymidylate synthase and dihydrofolate reductase are capable of substrate channeling and the formation of the surface electrostatic highway. The substrate channeling efficiency between the two can be reasonably high and comparable to that of the bifunctional protozoan enzyme); Homo sapiens [Wang 2016]
- physiological function for mechanism, dynamics are crucial for solvent entry and protonation of substrate. The mechanism invokes the release of a sole proton from a hydronium (H3O+) ion, its pathway through a narrow channel that sterically hinders the passage of water, and the ultimate protonation of DHF at the N5 atom. DOD47 is the catalytic water that promotes protonation of the N5 atom in DHF. The deuteron, modeled into the nuclear difference density peak in the active site, possibly forms a low-barrier hydrogen bond with the oxygen atom of DOD47 and is positioned between the Met20 side chain and the DOD47 so as to define a pathway that could lead to protonation of N5 by the deuteron; Escherichia coli [Wan 2021]

References:
[Freisheim 1984] Freisheim, J.H.; Matthews, D.A. The comparative biochemistry of dihydrofolate reductase (1984), Folate Antagonists Ther. Agents (Sirotnak, F. M. , ed. ), 1, 69-131.
[Chello 1972] Chello, P.L.; Cashmore, A.R.; Jacobs, S.A.; Bertino, J.R. Improved purification of tetrahydrofolate dehydrogenase from L1210 leukemia by affinity chromatography (1972), Biochim. Biophys. Acta, 268, 30-34.
[Pastore 1974] Pastore, E.J.; Plante, L.T.; Kisliuk, R.L. Pteroyllysine-agarose in the purification of dihydrofolate reductase (1974), Methods Enzymol., 34, 281-288.
[Kaufman 1974] Kaufman, B.T. Methotrexate-agarose in the purification of dihydrofolate reductase (1974), Methods Enzymol., 34, 272-281.
[Huennekens 1976] Huennekens, F.M.; Vitols, K.S.; Whiteley, J.M.; Neef, V.G. Dihydrofolate reductase (1976), Methods Cancer Res., 13, 199-225.
[Poe 1972] Poe, M.; Greenfield, N.J.; Hirshfield, J.M.; Williams, M.N.; Hoogsteen, K. Dihydrofolate reductase. Purification and characterization of the enzyme from an amethopterin-resistant mutant of Escherichia coli (1972), Biochemistry, 11, 1023-1030.
[Iwai 1981] Iwai, K.; Kohashi, M.; Oe, H. Purification and properties of dihydrofolate reductase from Crithidia fasciculata (1981), Agric. Biol. Chem., 45, 113-120.
[Nixon 1968] Nixon, P.F.; Blakley, R.J. Dihydrofolate reductase of Streptococcus faecium. II. Purification and some properties of two dihydrofolate reductases from the amethopterin-resistant mutant Streptococcus faecium var. durans strain A (1968), J. Biol. Chem., 243, 4722-4731.
[D'Souza 1972] D'Souza, L.; Warwick, P.E.; Freisheim, J.H. Purification and properties of dihydrofolate reductase from an amethopterin-resistant strain of Streptococcus faecium (1972), Biochemistry, 11, 1528-1534.
[Baccanari 1975] Baccanari, D.; Phillips, A.; Smith, S.; Sinski, D.; Burchall, J. Purification and properties of Escherichia coli dihydrofolate reductase (1975), Biochemistry, 14, 5267-5273.
[Baccanari 1977] Baccanari, D.P.; Averett, D.; Briggs, C.; Burchall, J. Escherichia coli dihydrofolate reductase: isolation and characterization of two isozymes (1977), Biochemistry, 16, 3566-3572.
[Ratnam 1987] Ratnam, S.; Delcamp, T.J.; Hynes, J.B.; Freisheim, J.H. Purification and characterization of dihydrofolate reductase from soybean seedlings (1987), Arch. Biochem. Biophys., 255, 279-289.
[Reddy 1976] Reddy, V.A.; Rao, N.A. Dihydrofolate reductase from soybean seedlings. Characterization of the enzyme purified by affinity chromatography (1976), Arch. Biochem. Biophys., 174, 675-683.
[Baccanari 1989] Baccanari, D.P.; Tansik, R.L.; Joyner, S.S.; Fling, M.E.; Smith, P.L. Characterization of Candida albicans dihydrofolate reductase (1989), J. Biol. Chem., 264, 1100-1107.
[Burns 1989] Burns, J.L.; Lien, D.M.; Hedin, L.A. Isolation and characterization of dihydrofolate reductase from trimethoprim-susceptible and trimethoprim-resistant Pseudomonas cepacia (1989), Antimicrob. Agents Chemother., 33, 1247-1251.
[Rancourt 1990] Rancourt, S.L.; Walker, V.K. The purification of dihydrofolate reductase from Drosophila melanogaster (1990), Biochim. Biophys. Acta, 1039, 261-268.
[Bachmann 1987] Bachmann, B.; Follmann, H. Deoxyribonucleotide biosynthesis in green algae: characterization of thymidylate synthase-dihydrofolate reductase in Scenedesmus obliquus (1987), Arch. Biochem. Biophys., 256, 244-252.
[Jarabak 1971] Jarabak, J.; Bachur, N.R. A soluble dihydrofolate reductase from human placenta: purification and properties (1971), Arch. Biochem. Biophys., 142, 417-425.
[Baumann 1975] Baumann, H.; Wilson, K.L. Dihydrofolate reductase from bovine liver. Enzymatic and structural properties (1975), Eur. J. Biochem., 60, 9-15.
[Gupta 1977b] Gupta, S.V.; Greenfield, N.J.; Poe, M.; Makulu, D.R.; Williams, M.N.; Moroson, B.A.; Bertino, J.R. Dihydrofolate reductase from a resistant subline of the L1210 lymphoma. Purification by affinity chromatography and ultraviolet difference spectrophotometric and circular dichroic studies (1977), Biochemistry, 16, 3073-3079.
[Smith 1979b] Smith, S.L.; Patrick, P.; Stone, D.; Phillips, A.W.; Burchall, J.J. Porcine liver dihydrofolate reductase. Purification, properties, and amino acid sequence (1979), J. Biol. Chem., 254, 11475-11484.
[Johnson 1982] Johnson, S.J.; Gupta, S.V.; Stevenson, K.J.; Freisheim, J.H. Purification and characterization of dihydrofolate reductase from Walker 256 carcinosarcoma (1982), Can. J. Biochem., 60, 1132-1142.
[Delcamp 1983] Delcamp, T.J.; Susten, S.S.; Blankenship, D.T.; Freisheim, J.H. Purification and characterization of dihydrofolate reductase from methotrexate-resistant human lymphoblastoid cells (1983), Biochemistry, 22, 633-639.
[Kaufman 1976] Kaufman, B.T.; Kemerer, V.F. Purification and characterization of beef liver dihydrofolate reductase (1976), Arch. Biochem. Biophys., 172, 289-300.
[Boles 1995] Boles, J.O.; Lewinski, K.; Kuncle, M.G.; Hatada, M.; Lebioda, L.; Dunlap, R.B.; Odom, J.D. Expression, characterization and crystallographic analysis of telluromethionyl dihydrofolate reductase (1995), Acta Crystallogr. Sect. D, 51, 731-739.
[Fan 1997] Fan, Y.X.; Wang, B.; Jing, G.Z. Soluble expression in Escherichia coli, one-step purification, and characterization of Chinese hamster dihydrofolate reductase (1997), Protein Expr. Purif., 9, 246-252.
[Delves 1993] Delves, C.J.; Ballantine, S.P.; Tansik, R.L.; Baccanari, D.P.; Stammers, D.K. Refolding of recombinant Pneumocystis carinii dihydrofolate reductase and characterization of the enzyme (1993), Protein Expr. Purif., 4, 16-23.
[Rao 2000] Rao, K.N. Purification and characterization of dihydrofolate reductase from Lactobacillus leichmannii (2000), Indian J. Biochem. Biophys., 37, 121-129.
[Shaw 1999] Shaw, D.; Odom, J.D.; Dunlap, R.B. High expression and steady-state kinetic characterization of methionine site-directed mutants of Escherichia coli methionyl- and selenomethionyl-dihydrofolate reductase (1999), Biochim. Biophys. Acta, 1429, 401-410.
[Sirawaraporn 1997] Sirawaraporn, W.; Yongkiettrakul, S.; Sirawaraporn, R.; Yuthavong, Y.; Santi, D.V. Plasmodium falciparum: asparagine mutant at residue 108 of dihydrofolate reductase is an optimal antifolate-resistant single mutant (1997), Exp. Parasitol., 87, 245-252.
[Walker 2000] Walker, V.K.; Tyshenko, M.G.; Kuiper, M.J.; Dargar, R.V.; Yuhas, D.A.; Cruickshank, P.A.; Chaguturu, R. Tobacco budworm dihydrofolate reductase is a promising target for insecticide discovery (2000), Eur. J. Biochem., 267, 394-402.
[Nare 1997] Nare, B.; Hardy, L.W.; Beverley, S.M. The roles of pteridine reductase 1 and dihydrofolate reductase-thymidylate synthase in pteridine metabolism in the protozoan parasite Leishmania major (1997), J. Biol. Chem., 272, 13883-13891.
[Arrebola 1994] Arrebola, R.; Olmo, A.; Reche, P.; Garvey, E.P.; Santi, D.V.; Ruiz-Perez, L.M.; Gonzalez-Pacanowska, D. Isolation and characterization of a mutant dihydrofolate reductase-thymidylate synthase from methotrexate-resistant Leishmania cells (1994), J. Biol. Chem., 269, 10590-10596.
[Wilquet 1998] Wilquet, V.; Gaspar, J.A.; van de Lande, M.; van de Casteele, M.; Legrain, C.; Meiering, E.M.; Glansdorff, N. Purification and characterization of recombinant Thermotoga maritima dihydrofolate reductase (1998), Eur. J. Biochem., 255, 628-637.
[White 2004] White, E.L.; Ross, L.J.; Cunningham, A.; Escuyer, V. Cloning, expression, and characterization of Mycobacterium tuberculosis dihydrofolate reductase (2004), FEMS Microbiol. Lett., 232, 101-105.
[Kao 2008] Kao, T.T.; Wang, K.C.; Chang, W.N.; Lin, C.Y.; Chen, B.H.; Wu, H.L.; Shi, G.Y.; Tsai, J.N.; Fu, T.F. Characterization and comparative studies of zebrafish and human recombinant dihydrofolate reductases-inhibition by folic acid and polyphenols (2008), Drug Metab. Dispos., 36, 508-516.
[Bowker 2009] Bowker, K.E.; Caspers, P.; Gaucher, B.; MacGowan, A.P. In vitro activities of three new dihydrofolate reductase inhibitors against clinical isolates of Gram-positive bacteria (2009), Antimicrob. Agents Chemother., 53, 4949-4952.
[Bennett 2009] Bennett, B.C.; Wan, Q.; Ahmad, M.F.; Langan, P.; Dealwis, C.G. X-ray structure of the ternary MTX-NADPH complex of the anthrax dihydrofolate reductase: a pharmacophore for dual-site inhibitor design (2009), J. Struct. Biol., 166, 162-171.
[Kumar 2010] Kumar, M.; Vijayakrishnan, R.; Subba Rao, G. In silico structure-based design of a novel class of potent and selective small peptide inhibitor of Mycobacterium tuberculosis dihydrofolate reductase, a potential target for anti-TB drug discovery (2010), Mol. Divers., 14, 5955-60.
[Heaslet 2009] Heaslet, H.; Harris, M.; Fahnoe, K.; Sarver, R.; Putz, H.; Chang, J.; Subramanyam, C.; Barreiro, G.; Miller, J. Structural comparison of chromosomal and exogenous dihydrofolate reductase from Staphylococcus aureus in complex with the potent inhibitor trimethoprim (2009), Proteins, 76, 706-717.
[Sun 2011] Sun, S.; Gui, Y.; Jiang, Q.; Song, H. Dihydrofolate reductase is required for the development of heart and outflow tract in zebrafish (2011), Acta Biochim. Biophys. Sin., 43, 957-969.
[Serrao 2017] Serrao, V.; Romanello, L.; Cassago, A.; de Souza, J.; Cheleski, J.; DeMarco, R.; Brandao-Neto, J.; Pereira, H. Structure and kinetics assays of recombinant Schistosoma mansoni dihydrofolate reductase (2017), Acta Trop., 170, 190-196 .
[Cody 2013] Cody, V.; Pace, J.; Queener, S.; Adair, O.; Gangjee, A. Kinetic and structural analysis for potent antifolate inhibition of Pneumocystis jirovecii, Pneumocystis carinii, and human dihydrofolate reductases and their active-site variants (2013), Antimicrob. Agents Chemother., 57, 2669-2677 .
[Sharma 2013] Sharma, H.; Landau, M.; Vargo, M.; Spasov, K.; Anderson, K. First three-dimensional structure of Toxoplasma gondii thymidylate synthase-dihydrofolate reductase Insights for catalysis, interdomain interactions, and substrate channeling (2013), Biochemistry, 52, 7305-7317 .
[Bourne 2014] Bourne, C.; Wakeham, N.; Webb, N.; Nammalwar, B.; Bunce, R.; Berlin, K.; Barrow, W. The structure and competitive substrate inhibition of dihydrofolate reductase from Enterococcus faecalis reveal restrictions to cofactor docking (2014), Biochemistry, 53, 1228-1238 .
[Osorio 2013] Osorio, E.; Aguilera, C.; Naranjo, N.; Mari­n, M.; Muskus, C. Biochemical characterization of the bifunctional enzyme dihydrofolate reductase-thymidylate synthase from Leishmania (Viannia) and its evaluation as a drug target (2013), Biomedica, 33, 393-401 .
[Srinivasan 2015a] Srinivasan, B.; Tonddast-Navaei, S.; Skolnick, J. Ligand binding studies, preliminary structure-activity relationship and detailed mechanistic characterization of 1-phenyl-6,6-dimethyl-1,3,5-triazine-2,4-diamine derivatives as inhibitors of Escherichia coli dihydrofolate reductase (2015), Eur. J. Med. Chem., 103, 600-614 .
[Hughes 2015] Hughes, L.; Carton, R.; Minguzzi, S.; McEntee, G.; Deinum, E.E.; OConnell, M.J.; Parle-McDermott, A. An active second dihydrofolate reductase enzyme is not a feature of rat and mouse, but they do have activity in their mitochondria (2015), FEBS Lett., 589, 1855-1862 .
[Gibson 2016] Gibson, M.W.; Dewar, S.; Ong, H.B.; Sienkiewicz, N.; Fairlamb, A.H. Trypanosoma brucei DHFR-TS revisited characterisation of a bifunctional and highly unstable recombinant dihydrofolate reductase-thymidylate synthase (2016), PLoS Negl. Trop. Dis., 10, e0004714 .
[Liu 2014] Liu, C.T.; Francis, K.; Layfield, J.P.; Huang, X.; Hammes-Schiffer, S.; Kohen, A.; Benkovic, S.J. Escherichia coli dihydrofolate reductase catalyzed proton and hydride transfers temporal order and the roles of Asp27 and Tyr100 (2014), Proc. Natl. Acad. Sci. USA, 111, 18231-18236 .
[Perez-Abraham 2016] Perez-Abraham, R.; Sanchez, K.; Alfonso, M.; Gubler, U.; Siekierka, J.; Goodey, N. Expression, purification and enzymatic characterization of Brugia malayi dihydrofolate reductase (2016), Protein Expr. Purif., 128, 81-85 .
[Wang 2016] Wang, N.; McCammon, J.A. Substrate channeling between the human dihydrofolate reductase and thymidylate synthase (2016), Protein Sci., 25, 79-86 .
[Sah 2018] Sah, S.; Shah, R.; Govindan, A.; Varada, R.; Rex, K.; Varshney, U. Utilisation of 10-formyldihydrofolate as substrate by dihydrofolate reductase (DHFR) and 5-aminoimidazole-4-carboxamide ribonucleotide (AICAR) tranformylase/IMP cyclohydrolase (PurH) in Escherichia coli (2018), Microbiology, 164, 982-991 .
[Wan 2021] Wan, Q.; Bennett, B.C.; Wymore, T.; Li, Z.; Wilson, M.A.; Brooks, C.L.; Langan, P.; Kovalevsky, A.; Dealwis, C.G. Capturing the catalytic proton of dihydrofolate reductase Implications for general acid-Base catalysis (2021), ACS Catal., 11, 5873-5884 .
[Mueller 2017] Mueller, L.; Hauser, P.; Gauye, F.; Greub, G. Lausannevirus encodes a functional dihydrofolate reductase susceptible to proguanil (2017), Antimicrob. Agents Chemother., 61, e02573 .
[Adesina 2021] Adesina, A.S.; Luk, L.Y.P.; Allemann, R.K. Cryo-kinetics reveal dynamic effects on the chemistry of human dihydrofolate reductase (2021), ChemBioChem, 22, 2410-2414 .
[Miyashita 2017] Miyashita, Y.; Ohmae, E.; Ikura, T.; Nakasone, K.; Katayanagi, K. Halophilic mechanism of the enzymatic function of a moderately halophilic dihydrofolate reductase from Haloarcula japonica strain TR-1 (2017), Extremophiles, 21, 591-602 .
[Burton 2018] Burton, M.; Abanobi, C.; Wang, K.; Ma, Y.; Rasche, M. Substrate specificity analysis of dihydrofolate/dihydromethanopterin reductase homologs in methylotrophic alpha-proteobacteria (2018), Front. Microbiol., 9, 2439 .
[Labine 2020] Labine, M.; DePledge, L.; Feirer, N.; Greenwich, J.; Fuqua, C.; Allen, K. Enzymatic and mutational analysis of the PruA pteridine reductase required for pterin-dependent control of biofilm formation in Agrobacterium tumefaciens (2020), J. Bacteriol., 202, e00098-20 .
[Penhallurick 2021] Penhallurick, R.; Durnal, M.; Harold, A.; Ichiye, T. Adaptations for pressure and temperature in dihydrofolate reductases (2021), Microorganisms, 9, 1706 .
[Kimuda 2019] Kimuda, M.P.; Laming, D.; Hoppe, H.C.; Tastan Bishop, Oe. Identification of novel potential inhibitors of pteridine reductase 1 in Trypanosoma brucei via computational structure-based approaches and in vitro inhibition assays (2019), Molecules, 24, 142 .
[DeJarnette 2020] DeJarnette, C.; Luna-Tapia, A.; Estredge, L.R.; Palmer, G.E. Dihydrofolate reductase is a valid target for antifungal development in the human pathogen Candida albicans (2020), mSphere, 5, e00374 .
[Tassone 2021] Tassone, G.; Landi, G.; Linciano, P.; Francesconi, V.; Tonelli, M.; Tagliazucchi, L.; Costi, M.P.; Mangani, S.; Pozzi, C. Evidence of pyrimethamine and cycloguanil analogues as dual inhibitors of Trypanosoma brucei pteridine reductase and dihydrofolate reductase (2021), Pharmaceuticals, 14, 636 .
[Kozlowski 2021] Kozlowski, R.; Zhao, J.; Dyer, R.B. Acceleration of catalysis in dihydrofolate reductase by transient, site-specific photothermal excitation (2021), Proc. Natl. Acad. Sci. USA, 118, e2014592118 .